Organism: Bos taurus
Type: enzyme
EC: 2.7.11.1
General function: Involved in ATP binding
Specific function: Negative regulator of MAP3K1/2 signaling. Converts MAP3K2 from its phosphorylated form to its non-phosphorylated form and inhibits autophosphorylation of MAP3K2 (By similarity).

Associated metabolites
Magnesium

Protein: Serine/threonine-protein kinase 38 (gene STK38, UniProt A2VDV2, BMDBP00515)